Organism: Pseudomonas aeruginosa PAO1
Location: Cell inner membrane; Multi-pass membrane protein
General function: Involved in transporter activity
Specific function: Part of the binding-protein-dependent transport system for aspartate/glutamate; probably responsible for the translocation of the substrate across the membrane

## Reactions
L-Glutamic acid + Adenosine triphosphate + Water + L-Glutamate => Adenosine diphosphate + Phosphate + Hydrogen ion + L-Glutamic acid + ADP
L-Aspartic acid + Adenosine triphosphate + Water => Adenosine diphosphate + Phosphate + Hydrogen ion + L-Aspartic acid + ADP

## Metabolites
Adenosine triphosphate; ADP; D-Glutamic acid; Hydrogen ion; L-Aspartic acid; L-Glutamate; Phosphate; Water

## Gene Ontology
Component: cell part; integral to membrane; intrinsic to membrane; membrane; membrane part
Function: transporter activity
Process: establishment of localization; transport

Protein: Glutamate/aspartate transport system permease protein gltJ (gltJ, PA1341)